L19_leader regulon
Clostridium perfringens ATCC 13124, RegPrecise 3

Biological process: Ribosome biogenesis
Regulator family: RF00556
Regulog: L19_leader - Clostridiaceae
Regulator type: RNA regulatory element
Size: 1 genes in 1 operons
Method: comparative genomics reconstruction; positions are relative to the first gene's start codon

Regulated operons:
- rplS. Element: ACCGGCGGTCCTCTG... at -71 (score 31.7). Genes: rplS (CPF_1962): LSU ribosomal protein L19p.
